Organism: Homo sapiens
Source: UniProt keyword, keyword

Members (74):
1. ABCA1, APOA1, APOB, APOBR, APOE, APOF, APOL1, ARV1, CETP, CH25H, CUBN, CYB5R1, CYB5R2, CYB5R3, CYP11A1, CYP1A2, CYP27A1, CYP2C9, CYP2D6, CYP39A1, CYP3A4, CYP46A1, CYP51A1, CYP7A1, CYP7B1, DHCR24, DHCR7, DISP3, EBP, ERG28, ERLIN1, ERLIN2, FDFT1, FDPS, FDX1, FDXR, GBA1, GBA2, HDLBP, HMGCR, HMGCS1, HMGCS2, IDI1, IDI2, INSIG1, INSIG2, LBR, LCAT, LDLR, LDLRAP1
2. LIMA1, LIPE, MBTPS1, MBTPS2, MSMO1, MVD, MVK, NFE2L1, NPC1, NPC1L1, NPC2, NSDHL, PCSK9, PMVK, PRKAA1, PRKAA2, SC5D, SCAP, SOAT1, SOAT2, SREBF1, SREBF2, TM7SF2, VLDLR

Category: Sterol metabolism